Biosynthesis of α-acorenol in Fusarium fujikuroi IMI 58289

Organism: Fusarium fujikuroi IMI 58289 (NCBI taxon 1279085)
Biosynthetic class: terpene
Locus: HF679032.1, positions 374418-375674
Annotation: completeness unknown, quality questionable.

Compounds
- α-acorenol: C15H26O, 222.1984 Da; SMILES C[C@H]1CCC([C@@]12CCC(=CC2)C)C(C)(C)O

Genes, in cluster order
- FFUJ_10353 (CCT74306.1): uncharacterized protein. predicted role: biosynthetic; domains Terpene_synth_C

References: PMID 23335243